MNXR100185: Hydrolysis of glucomannan (extracellular)

Reaction: 100 Glucomannan (n=6 repeat units, glc beta-1,4 man) = Glucomannan (n=600 repeat units, glc beta-1,4 man) + 99 H2O
Not balanced or not checked.
Compounds:
- Glucomannan (n=6 repeat units, glc beta-1,4 man) (MNXM146570; biggM:glcman6)
- Glucomannan (n=600 repeat units, glc beta-1,4 man) (MNXM147115; biggM:glcman600)
- H2O (WATER; mnx:WATER), H2O, charge 0, SMILES [H]O[H]

The same reaction in each source database:
- BiGG GLCMAN600b_e (Hydrolysis of glucomannan (extracellular)): 100 Glucomannan (n=6 repeat units, glc beta-1,4 man) = 99 H2O H2O + Glucomannan (n=600 repeat units, glc beta-1,4 man)
